Comparative metabolomics profiling of engineered Saccharomyces cerevisiae lead to a strategy that improving Beta-carotene production by acetate supplementation
Comparative metabolomics profiling of engineered Saccharomyces cerevisiae lead to a strategy that improving β-carotene production by acetate supplementation. Xiao Bu, et al. PLoS One. 2017;12(11):e0188385. PMC5697841, Fig 10

Acetate addition are shown in red, central metabolite (acetyl-CoA) are shown in rose. The dashed lines represent multiple step reactions, double arrows indicate the enhancement of metabolic flow. ACS1/ACS2: Acetyl-CoA synthetase, FPP: farnesyl pyrophosphate, MVA pathway: mevalonate pathway.
